Organism: Mus musculus
Source: miRTarBase
Content: experimentally tested microRNA to target interactions; genes are those of the organism named

Weak evidence from HITS-CLIP, PMID 19536157 (2):
- Lrrc3 (leucine rich repeat containing 3)
- Tmem170b (transmembrane protein 170B)

Weak evidence from HITS-CLIP, PMID 21258322 (9):
Airim, Dph6, Gata5, Mcm5, Mob3c, Siral2, Tecpr2, Wdfy1, Zyg11b

Weak evidence from HITS-CLIP, PMID 23142080 (2):
Ms4a15, Nrsn1

Weak evidence from HITS-CLIP, PMID 25083871 (9):
- Ccdc85a (coiled-coil domain containing 85A)
- Ccna2 (cyclin A2)
- Cd36 (CD36 molecule)
- Ehbp1 (EH domain binding protein 1)
- Fbxl14 (F-box and leucine-rich repeat protein 14)
- Nsd3 (nuclear receptor binding SET domain protein 3)
- Rdh1 (retinol dehydrogenase 1 (all trans))
- St3gal2 (ST3 beta-galactoside alpha-2,3-sialyltransferase 2)
- Thnsl1 (threonine synthase-like 1 (bacterial))

microRNA: mmu-miR-201-5p
